Imam2013 - Metabolic network in Rhodobacter sphaeroides (iRsp1140) (BioModels MODEL1304240000): Transport, inner membrane (part 1 of 2)
Organism: Cereibacter sphaeroides
231 reactions and 278 genes.

1. ABC L-glutamate transporter
   ATP [cytosol] + H2O [cytosol] + L-Glutamate [periplasm] → ADP [cytosol] + H [cytosol] + Orthophosphate [cytosol] + L-Glutamate [cytosol]
   Genes: RSP_1747 and RSP_1748 and RSP_1749 and RSP_1750

2. ABC L-aspartate transporter
   ATP [cytosol] + H2O [cytosol] + L-Aspartate [periplasm] → ADP [cytosol] + H [cytosol] + Orthophosphate [cytosol] + L-Aspartate [cytosol]
   Genes: RSP_1747 and RSP_1748 and RSP_1749 and RSP_1750

3. ABC L-glutamine transporter
   ATP [cytosol] + H2O [cytosol] + L-Glutamine [periplasm] → ADP [cytosol] + H [cytosol] + Orthophosphate [cytosol] + L-Glutamine [cytosol]
   Genes: (RSP_1747 and RSP_1748 and RSP_1749 and RSP_1750) or (RSP_0371 and RSP_0372 and RSP_0373 and RSP_0374)

4. Pyruvate transport via Na+ symport
   Pyruvate [periplasm] + 2 Sodium [periplasm] ⇌ Pyruvate [cytosol] + 2 Sodium [cytosol]
   Genes: RSP_0097 and RSP_6094 and RSP_0099

5. Fructose transport via PEP:Pyr PTS
   D-Fructose [periplasm] + Phosphoenolpyruvate [cytosol] ⇌ D-Fructose1-phosphate [cytosol] + Pyruvate [cytosol]
   Genes: RSP_1786 and RSP_1788

6. 2-Oxobutanoate transport via Na+ symport
   2-Oxobutanoate [periplasm] + 2 Sodium [periplasm] → 2-Oxobutanoate [cytosol] + 2 Sodium [cytosol]
   Genes: RSP_0097 and RSP_6094 and RSP_0099

7. 2-Oxopentanoic acid transport via Na+ symport
   2-Oxopentanoicacid [periplasm] + 2 Sodium [periplasm] ⇌ 2-Oxopentanoicacid [cytosol] + 2 Sodium [cytosol]
   Genes: RSP_0097 and RSP_6094 and RSP_0099

8. ABC molybdate transporter
   ATP [cytosol] + H2O [cytosol] + Molybdate [periplasm] ⇌ ADP [cytosol] + H [cytosol] + Orthophosphate [cytosol] + Molybdate [cytosol]
   Genes: RSP_3871 and RSP_3869 and RSP_3868

9. ABC Fe3+ transport
   ATP [cytosol] + H2O [cytosol] + Fe3 [periplasm] → ADP [cytosol] + H [cytosol] + Orthophosphate [cytosol] + Fe3 [cytosol]
   Genes: (RSP_3413 and RSP_3414 and RSP_3415 and RSP_3416) or (RSP_3392 and RSP_3391 and RSP_3390) or (RSP_2403 and RSP_2404 and RSP_2405) or (RSP_1439 and RSP_1437 and RSP_1438) or (RSP_3079 and RSP_3220 and RSP_3222 and RSP_3221)

10. ABC glycine betaine transporter
   ATP [cytosol] + H2O [cytosol] + betaine [periplasm] → ADP [cytosol] + H [cytosol] + Orthophosphate [cytosol] + Betaine [cytosol]
   Genes: (RSP_3059 and RSP_3058 and RSP_3057) or (RSP_3998 and RSP_3999 and RSP_4000)

11. ABC L-proline transporter
   ATP [cytosol] + H2O [cytosol] + L-proline [periplasm] → ADP [cytosol] + H [cytosol] + Orthophosphate [cytosol] + L-Proline [cytosol]
   Genes: RSP_2181 and RSP_2180 and RSP_2179

12. ABC choline transporter
   ATP [cytosol] + H2O [cytosol] + choline [periplasm] → ADP [cytosol] + H [cytosol] + Orthophosphate [cytosol] + Choline [cytosol]
   Genes: RSP_2181 and RSP_2180 and RSP_2179

13. ABC sorbitol transporter
   ATP [cytosol] + H2O [cytosol] + D-Sorbitol [periplasm] → ADP [cytosol] + H [cytosol] + Orthophosphate [cytosol] + D-Sorbitol [cytosol]
   Genes: (RSP_0091 and RSP_0092 and RSP_0093 and RSP_0094) or (RSP_4037 and RSP_4035 and RSP_4034)

14. ABC Mannitol transporter
   ATP [cytosol] + H2O [cytosol] + Mannitol [periplasm] → ADP [cytosol] + H [cytosol] + Orthophosphate [cytosol] + Mannitol [cytosol]
   Genes: (RSP_0091 and RSP_0092 and RSP_0093 and RSP_0094) or (RSP_4037 and RSP_4035 and RSP_4034)

15. ABC L-asparagine transporter
   ATP [cytosol] + H2O [cytosol] + L-Asparagine [periplasm] → ADP [cytosol] + H [cytosol] + Orthophosphate [cytosol] + L-Asparagine [cytosol]
   Genes: RSP_0346 and RSP_0347 and RSP_0348 and RSP_0349

16. ABC D-Alanyl-D-alanine transporter
   ATP [cytosol] + H2O [cytosol] + D-Alanyl-D-alanine [periplasm] → ADP [cytosol] + H [cytosol] + Orthophosphate [cytosol] + D-Alanyl-D-alanine [cytosol]
   Genes: (RSP_0804 and RSP_0805 and RSP_0806 and RSP_0807) or (RSP_0803 and RSP_0805 and RSP_0806 and RSP_0807) or (RSP_1451 and RSP_1452 and RSP_1453 and RSP_1454) or (RSP_3524 and RSP_3523 and RSP_3522 and RSP_3520) or (RSP_3525 and RSP_3523 and RSP_3522 and RSP_3520) or (RSP_3248 and RSP_3249 and RSP_3250 and RSP_3251) or (RSP_3255 and RSP_3257 and RSP_3258 and RSP_3252) or (RSP_0704 and RSP_0703 and RSP_0702 and RSP_0701) or (RSP_3231 and RSP_3232 and RSP_3235 and RSP_3236) or (RSP_3231 and RSP_3232 and RSP_3235 and RSP_3235) or (RSP_2702 and RSP_2700 and RSP_2701 and RSP_2703)

17. Ammonia transport via proton symport
   NH3 [periplasm] + 2 H [periplasm] → NH3 [cytosol] + 2 H [cytosol]
   Genes: RSP_0888

18. Succinate transport via Na+ symport
   Succinate [periplasm] + 2 Sodium [periplasm] → Succinate [cytosol] + 2 Sodium [cytosol]
   Genes: RSP_0910 and RSP_0911 and RSP_0912

19. (S)-Malate transport via Na+ symport
   (S)-Malate [periplasm] + 2 Sodium [periplasm] ⇌ (S)-Malate [cytosol] + 2 Sodium [cytosol]
   Genes: RSP_0910 and RSP_0911 and RSP_0912

20. Fumarate transport via Na+ symport
   Fumarate [periplasm] + 2 Sodium [periplasm] ⇌ Fumarate [cytosol] + 2 Sodium [cytosol]
   Genes: RSP_0910 and RSP_0911 and RSP_0912

21. ABC thiosulfate transporter
   ATP [cytosol] + H2O [cytosol] + thiosulfate [periplasm] → ADP [cytosol] + H [cytosol] + Orthophosphate [cytosol] + Thiosulfate [cytosol]
   Genes: (RSP_3696 and RSP_3697 and RSP_3698 and RSP_3699) or (RSP_3858 and RSP_3861 and RSP_3860 and RSP_3859)

22. thiamine ABC transporter
   ATP [cytosol] + H2O [cytosol] + thiamine [periplasm] → ADP [cytosol] + H [cytosol] + Orthophosphate [cytosol] + Thiamine [cytosol]
   Genes: RSP_1391 and RSP_1392 and RSP_1393

23. ABC putrescine transporter
   ATP [cytosol] + H2O [cytosol] + putrescine [periplasm] → ADP [cytosol] + H [cytosol] + Orthophosphate [cytosol] + Putrescine [cytosol]
   Genes: (RSP_2397 and RSP_2398 and RSP_2399 and RSP_2400) or (RSP_3337 and RSP_3335 and RSP_3336 and RSP_3338) or (RSP_0016 and RSP_0017 and RSP_0015 and RSP_0161) or (RSP_2158 and RSP_2156 and RSP_2157 and RSP_2159) or (RSP_3038 and RSP_3039 and RSP_3040 and RSP_3041)

24. ABC spermidine transporter
   ATP [cytosol] + H2O [cytosol] + spermidine [periplasm] → ADP [cytosol] + H [cytosol] + Orthophosphate [cytosol] + Spermidine [cytosol]
   Genes: (RSP_3337 and RSP_3335 and RSP_3336 and RSP_3338) or (RSP_0016 and RSP_0017 and RSP_0015 and RSP_0161) or (RSP_2158 and RSP_2156 and RSP_2157 and RSP_2159) or (RSP_3038 and RSP_3039 and RSP_3040 and RSP_3041)

25. ABC Maltose transporter
   ATP [cytosol] + H2O [cytosol] + Maltose [periplasm] → ADP [cytosol] + H [cytosol] + Orthophosphate [cytosol] + Maltose [cytosol]
   Genes: (RSP_3941 and RSP_3942 and RSP_3943 and RSP_3948) or (RSP_2870 and RSP_2871 and RSP_2872 and RSP_2873)

26. ABC glycerol-3-phosphate transporter
   ATP [cytosol] + H2O [cytosol] + glycerol-3-phosphate [periplasm] → ADP [cytosol] + H [cytosol] + Orthophosphate [cytosol] + sn-Glycerol3-phosphate [cytosol]
   Genes: (RSP_3287 and RSP_3288 and RSP_3289 and RSP_3290) or (RSP_3672 and RSP_3673 and RSP_3674 and RSP_3677)

27. ABC glycerol transporter
   ATP [cytosol] + H2O [cytosol] + Glycerol [periplasm] → ADP [cytosol] + H [cytosol] + Orthophosphate [cytosol] + Glycerol [cytosol]
   Genes: (RSP_2663 and RSP_2665 and RSP_2666 and RSP_2667) or (RSP_2663 and RSP_2665 and RSP_2666 and RSP_2669)

28. ABC ribose transporter
   ATP [cytosol] + H2O [cytosol] + D-Ribose [periplasm] → ADP [cytosol] + H [cytosol] + Orthophosphate [cytosol] + D-Ribose [cytosol]
   Genes: (RSP_6150 and RSP_1247 and RSP_1249) or (RSP_2365 and RSP_2367 and RSP_2366 and RSP_2368) or (RSP_3732 and RSP_3735 and RSP_3734 and RSP_3733) or (RSP_3687 and RSP_3689 and RSP_3688)

29. ABC xylose transporter
   ATP [cytosol] + H2O [cytosol] + D-Xylose [periplasm] → ADP [cytosol] + H [cytosol] + Orthophosphate [cytosol] + D-Xylose [cytosol]
   Genes: (RSP_1178 and RSP_1179 and RSP_1180) or (RSP_3701 and RSP_3703 and RSP_3702)

30. ABC fructose transporter
   ATP [cytosol] + H2O [cytosol] + D-Fructose [periplasm] → ADP [cytosol] + H [cytosol] + Orthophosphate [cytosol] + D-Fructose [cytosol]
   Genes: RSP_0990 and RSP_0989 and RSP_0988

31. ABC phosphate transporter
   ATP [cytosol] + H2O [cytosol] + Orthophosphate [periplasm] → ADP [cytosol] + H [cytosol] + 2 Orthophosphate [cytosol]
   Genes: RSP_2601 and RSP_2602 and RSP_2603 and RSP_2604

32. ABC L-arginine transporter
   ATP [cytosol] + H2O [cytosol] + L-Arginine [periplasm] → ADP [cytosol] + H [cytosol] + Orthophosphate [cytosol] + L-Arginine [cytosol]
   Genes: RSP_3950 and RSP_3951 and RSP_3952 and RSP_3953

33. ABC L-histidine transporter
   ATP [cytosol] + H2O [cytosol] + L-Histidine [periplasm] → ADP [cytosol] + H [cytosol] + Orthophosphate [cytosol] + L-Histidine [cytosol]
   Genes: RSP_3457 and RSP_3459 and RSP_3458 and RSP_3460

34. ABC L-lysine transporter
   ATP [cytosol] + H2O [cytosol] + L-Lysine [periplasm] → ADP [cytosol] + H [cytosol] + Orthophosphate [cytosol] + L-Lysine [cytosol]
   Genes: RSP_3457 and RSP_3459 and RSP_3458 and RSP_3460

35. ABC L-cysteine transporter
   ATP [cytosol] + H2O [cytosol] + L-Cysteine [periplasm] → ADP [cytosol] + H [cytosol] + Orthophosphate [cytosol] + L-Cysteine [cytosol]
   Genes: RSP_3742 and RSP_3744 and RSP_3745

36. ABC D-Alanine transporter
   ATP [cytosol] + H2O [cytosol] + D-Alanine [periplasm] → ADP [cytosol] + H [cytosol] + Orthophosphate [cytosol] + D-Alanine [cytosol]
   Genes: ?

37. ABC L-Alanine transporter
   ATP [cytosol] + H2O [cytosol] + L-Alanine [periplasm] → ADP [cytosol] + H [cytosol] + Orthophosphate [cytosol] + L-Alanine [cytosol]
   Genes: ?

38. ABC L-Glycine transporter
   ATP [cytosol] + H2O [cytosol] + Glycine [periplasm] → ADP [cytosol] + H [cytosol] + Orthophosphate [cytosol] + Glycine [cytosol]
   Genes: ?

39. ABC L-leucine transporter
   ATP [cytosol] + H2O [cytosol] + L-Leucine [periplasm] → ADP [cytosol] + H [cytosol] + Orthophosphate [cytosol] + L-Leucine [cytosol]
   Genes: (RSP_3968 and RSP_3967 and RSP_3966 and RSP_3964) or (RSP_3968 and RSP_3967 and RSP_3966 and RSP_3965) or (RSP_3297 and RSP_3294 and RSP_3293 and RSP_3295) or (RSP_3297 and RSP_3294 and RSP_3293 and RSP_3296) or (RSP_2923 and RSP_2926 and RSP_2927 and RSP_2925) or (RSP_2923 and RSP_2926 and RSP_2927 and RSP_2924) or (RSP_2275 and RSP_2277 and RSP_2276 and RSP_2274) or (RSP_2275 and RSP_2277 and RSP_2276 and RSP_2278) or (RSP_1290 and RSP_1291 and RSP_1289 and RSP_1287) or (RSP_1290 and RSP_1291 and RSP_1289 and RSP_1288) or (RSP_0301 and RSP_0300 and RSP_0299 and RSP_0297) or (RSP_0301 and RSP_0300 and RSP_0299 and RSP_0298)

40. ABC L-isoleucine transporter
   ATP [cytosol] + H2O [cytosol] + L-Isoleucine [periplasm] → ADP [cytosol] + H [cytosol] + Orthophosphate [cytosol] + L-Isoleucine [cytosol]
   Genes: (RSP_3968 and RSP_3967 and RSP_3966 and RSP_3964) or (RSP_3968 and RSP_3967 and RSP_3966 and RSP_3965) or (RSP_3297 and RSP_3294 and RSP_3293 and RSP_3295) or (RSP_3297 and RSP_3294 and RSP_3293 and RSP_3296) or (RSP_2923 and RSP_2926 and RSP_2927 and RSP_2925) or (RSP_2923 and RSP_2926 and RSP_2927 and RSP_2924) or (RSP_2275 and RSP_2277 and RSP_2276 and RSP_2274) or (RSP_2275 and RSP_2277 and RSP_2276 and RSP_2278) or (RSP_1290 and RSP_1291 and RSP_1289 and RSP_1287) or (RSP_1290 and RSP_1291 and RSP_1289 and RSP_1288) or (RSP_0301 and RSP_0300 and RSP_0299 and RSP_0297) or (RSP_0301 and RSP_0300 and RSP_0299 and RSP_0298)

41. ABC L-valine transporter
   ATP [cytosol] + H2O [cytosol] + L-Valine [periplasm] → ADP [cytosol] + H [cytosol] + Orthophosphate [cytosol] + L-Valine [cytosol]
   Genes: (RSP_3968 and RSP_3967 and RSP_3966 and RSP_3964) or (RSP_3968 and RSP_3967 and RSP_3966 and RSP_3965) or (RSP_3297 and RSP_3294 and RSP_3293 and RSP_3295) or (RSP_3297 and RSP_3294 and RSP_3293 and RSP_3296) or (RSP_2923 and RSP_2926 and RSP_2927 and RSP_2925) or (RSP_2923 and RSP_2926 and RSP_2927 and RSP_2924) or (RSP_2275 and RSP_2277 and RSP_2276 and RSP_2274) or (RSP_2275 and RSP_2277 and RSP_2276 and RSP_2278) or (RSP_1290 and RSP_1291 and RSP_1289 and RSP_1287) or (RSP_1290 and RSP_1291 and RSP_1289 and RSP_1288) or (RSP_0301 and RSP_0300 and RSP_0299 and RSP_0297) or (RSP_0301 and RSP_0300 and RSP_0299 and RSP_0298)

42. ABC L-methionine transporter
   ATP [cytosol] + H2O [cytosol] + L-Methionine [periplasm] → ADP [cytosol] + H [cytosol] + Orthophosphate [cytosol] + L-Methionine [cytosol]
   Genes: RSP_0129 and RSP_0130 and RSP_0132

43. ABC oligopeptide (tetrapeptide) transporter
   ATP [cytosol] + H2O [cytosol] + L-alanine-D-glutamate-meso-2,6-diaminoheptanedioate-D-alanine [periplasm] → ADP [cytosol] + H [cytosol] + Orthophosphate [cytosol] + L-alanine-D-glutamate-meso-2,6-diaminoheptanedioate-D-alanine [cytosol]
   Genes: RSP_1478 and RSP_1479 and RSP_1480 and RSP_1481

44. ABC glutathione (reduced) transporter
   ATP [cytosol] + H2O [cytosol] + Glutathione [periplasm] → ADP [cytosol] + H [cytosol] + Orthophosphate [cytosol] + Glutathione [cytosol]
   Genes: (RSP_3030 and RSP_3031 and RSP_3033 and RSP_3034) or (RSP_3032 and RSP_3030 and RSP_3031 and RSP_3034)

45. ABC Glutathione disulfide (oxidized) transporter
   ATP [cytosol] + H2O [cytosol] + Glutathionedisulfide [periplasm] → ADP [cytosol] + H [cytosol] + Orthophosphate [cytosol] + Glutathionedisulfide [cytosol]
   Genes: (RSP_3030 and RSP_3031 and RSP_3033 and RSP_3034) or (RSP_3032 and RSP_3030 and RSP_3031 and RSP_3034)

46. ABC cobalamin (Cobamide coenzyme) transporter
   ATP [cytosol] + H2O [cytosol] + Cobamidecoenzyme [periplasm] → ADP [cytosol] + H [cytosol] + Orthophosphate [cytosol] + Cobamidecoenzyme [cytosol]
   Genes: (RSP_3413 and RSP_3414 and RSP_3415 and RSP_3416) or (RSP_3392 and RSP_3391 and RSP_3390) or (RSP_2403 and RSP_2404 and RSP_2405) or (RSP_1439 and RSP_1437 and RSP_1438) or (RSP_3079 and RSP_3220 and RSP_3222 and RSP_3221)

47. ABC Mn+2 transporter
   ATP [cytosol] + H2O [cytosol] + Mn2 [periplasm] → ADP [cytosol] + H [cytosol] + Orthophosphate [cytosol] + Mn2 [cytosol]
   Genes: RSP_0904 and RSP_0905 and RSP_0906 and RSP_0908

48. ABC Fe+2 transporter
   ATP [cytosol] + H2O [cytosol] + Fe2 [periplasm] → ADP [cytosol] + H [cytosol] + Orthophosphate [cytosol] + Fe2 [cytosol]
   Genes: RSP_0904 and RSP_0905 and RSP_0906 and RSP_0908

49. ABC Co2+ transporter
   ATP [cytosol] + H2O [cytosol] + Co2 [periplasm] → ADP [cytosol] + H [cytosol] + Orthophosphate [cytosol] + Cobaltion [cytosol]
   Genes: (RSP_3207 and RSP_3209 and RSP_3211) or (RSP_2174 and RSP_2175 and RSP_3207)

50. ABC heme exporter
   ATP [cytosol] + H2O [cytosol] + Heme [cytosol] → ADP [cytosol] + H [cytosol] + Orthophosphate [cytosol] + Heme [periplasm]
   Genes: RSP_1801 and RSP_1802 and RSP_1803 and RSP_1804

51. ABC Cu2+ transporter
   ATP [cytosol] + H2O [cytosol] + Cu2+ [periplasm] → ADP [cytosol] + H [cytosol] + Orthophosphate [cytosol] + Cu2+ [cytosol]
   Genes: (RSP_3413 and RSP_3414 and RSP_3415 and RSP_3416) or (RSP_3392 and RSP_3391 and RSP_3390) or (RSP_2403 and RSP_2404 and RSP_2405) or (RSP_1439 and RSP_1437 and RSP_1438) or (RSP_3079 and RSP_3220 and RSP_3222 and RSP_3221)

52. ABC sulfate transporter
   ATP [cytosol] + H2O [cytosol] + sulfate [periplasm] → ADP [cytosol] + H [cytosol] + Orthophosphate [cytosol] + Sulfate [cytosol]
   Genes: (RSP_3696 and RSP_3697 and RSP_3698 and RSP_3699) or (RSP_3858 and RSP_3861 and RSP_3860 and RSP_3859)

53. Sodium/Sulfate symporter
   sulfate [periplasm] + Sodium [periplasm] ⇌ Sulfate [cytosol] + Sodium [cytosol]
   Genes: RSP_3330 or RSP_0656

54. H2O transport via diffusion
   H2O [cytosol] → H2O [periplasm]
   Genes: RSP_2782

55. Sodium/Calcium antiporter (1:1)
   Calcium [cytosol] + Sodium [periplasm] ⇌ Calcium [periplasm] + Sodium [cytosol]
   Genes: RSP_2638

56. Sodium/H+ antiporter
   H [periplasm] + Sodium [cytosol] ⇌ H [cytosol] + Sodium [periplasm]
   Genes: RSP_0998

57. CO2 transport via diffusion
   CO2 [periplasm] ⇌ CO2 [cytosol]
   Genes: unknown gene

58. O2 transport via diffusion
   Oxygen [periplasm] ⇌ Oxygen [cytosol]
   Genes: unknown gene

59. Taurine ABC transporter
   ATP [cytosol] + H2O [cytosol] + Taurine [periplasm] → ADP [cytosol] + H [cytosol] + Orthophosphate [cytosol] + Taurine [cytosol]
   Genes: (RSP_0180 and RSP_0181 and RSP_0179) or (RSP_0940 and RSP_0941 and RSP_0942)

60. ABC zinc transporter
   ATP [cytosol] + H2O [cytosol] + Zinc [periplasm] → ADP [cytosol] + H [cytosol] + Orthophosphate [cytosol] + Zinc [cytosol]
   Genes: RSP_3571 and RSP_3567 and RSP_3568

61. ABC Nickel transporter
   ATP [cytosol] + H2O [cytosol] + Nickel [periplasm] → ADP [cytosol] + H [cytosol] + Orthophosphate [cytosol] + Nickel [cytosol]
   Genes: RSP_1478 and RSP_1479 and RSP_1480 and RSP_1481

62. ABC Glucose transporter
   ATP [cytosol] + H2O [cytosol] + D-Glucose [periplasm] → ADP [cytosol] + H [cytosol] + Orthophosphate [cytosol] + D-Glucose [cytosol]
   Genes: ?

63. Acetate via Na+ symport
   Acetate [periplasm] + Sodium [periplasm] → Acetate [cytosol] + Sodium [cytosol]
   Genes: RSP_3142

64. ABC L-phenylalanine transporter
   ATP [cytosol] + H2O [cytosol] + L-Phenylalanine [periplasm] → ADP [cytosol] + H [cytosol] + Orthophosphate [cytosol] + L-Phenylalanine [cytosol]
   Genes: ?

65. ABC L-Tryptophan transporter
   ATP [cytosol] + H2O [cytosol] + L-Tryptophan [periplasm] → ADP [cytosol] + H [cytosol] + Orthophosphate [cytosol] + L-Tryptophan [cytosol]
   Genes: ?

66. ABC L-Serine transporter
   ATP [cytosol] + H2O [cytosol] + L-Serine [periplasm] → ADP [cytosol] + H [cytosol] + Orthophosphate [cytosol] + L-Serine [cytosol]
   Genes: ?

67. Glyoxylate via Na+ symport
   Glyoxylate [periplasm] + Sodium [periplasm] → Glyoxylate [cytosol] + Sodium [cytosol]
   Genes: ?

68. Formate via proton symport
   Formate [periplasm] + H [periplasm] ⇌ Formate [cytosol] + H [cytosol]
   Genes: ?

69. Formaldehyde via diffusion
   Formaldehyde [periplasm] ⇌ Formaldehyde [cytosol]
   Genes: unknown gene

70. Urea via diffusion
   Urea [periplasm] ⇌ Urea [cytosol]
   Genes: unknown gene

71. Beta-Alanine via proton symport
   beta-Alanine [periplasm] + H [periplasm] → beta-Alanine [cytosol] + H [cytosol]
   Genes: ?

72. Uracil via Na+ symport
   Uracil [periplasm] + Sodium [periplasm] → Uracil [cytosol] + Sodium [cytosol]
   Genes: RSP_3174

73. Cytosine via Na+ symport
   Cytosine [periplasm] + Sodium [periplasm] → Cytosine [cytosol] + Sodium [cytosol]
   Genes: RSP_3174

74. Benzoate via proton symport
   Benzoate [periplasm] + H [periplasm] → Benzoate [cytosol] + H [cytosol]
   Genes: RSP_2091

75. (R)-Lactate via proton symport
   (R)-Lactate [periplasm] + H [periplasm] → (R)-Lactate [cytosol] + H [cytosol]
   Genes: ?

76. (S)-Lactate via proton symport
   (S)-Lactate [periplasm] + H [periplasm] → (S)-Lactate [cytosol] + H [cytosol]
   Genes: ?

77. (R)-Malate transport via Na+ symport
   (R)-Malate [periplasm] + 2 Sodium [periplasm] ⇌ (R)-Malate [cytosol] + 2 Sodium [cytosol]
   Genes: RSP_0910 and RSP_0911 and RSP_0912

78. Magnesium transporter
   Magnesium [periplasm] → Magnesium [cytosol]
   Genes: RSP_1897

79. Gluconate via proton symport
   D-Gluconicacid [periplasm] + H [periplasm] ⇌ D-Gluconicacid [cytosol] + H [cytosol]
   Genes: ?

80. D-Glucuronate via proton symport
   D-Glucuronate [periplasm] + H [periplasm] ⇌ D-Glucuronate [cytosol] + H [cytosol]
   Genes: ?

81. ABC Potassium transporter
   ATP [cytosol] + H2O [cytosol] + Potassium [periplasm] → ADP [cytosol] + H [cytosol] + Orthophosphate [cytosol] + Potassium [cytosol]
   Genes: RSP_1266 and RSP_2841 and RSP_2842

82. Adenine via Na+ symport
   Adenine [periplasm] + Sodium [periplasm] → Adenine [cytosol] + Sodium [cytosol]
   Genes: RSP_3174

83. Thymine via Na+ symport
   Thymine [periplasm] + Sodium [periplasm] → Thymine [cytosol] + Sodium [cytosol]
   Genes: RSP_3174

84. Guanine via Na+ symport
   Guanine [periplasm] + Sodium [periplasm] → Guanine [cytosol] + Sodium [cytosol]
   Genes: RSP_3174

85. Riboflavin via Na+ symport
   Riboflavin [periplasm] + Sodium [periplasm] → Riboflavin [cytosol] + Sodium [cytosol]
   Genes: ?

86. Hypoxanthine via Na+ symport
   Hypoxanthine [periplasm] + Sodium [periplasm] → Hypoxanthine [cytosol] + Sodium [cytosol]
   Genes: RSP_3174

87. Xanthine via Na+ symport
   Xanthine [periplasm] + Sodium [periplasm] → Xanthine [cytosol] + Sodium [cytosol]
   Genes: RSP_3174

88. 5,6-Dihydrouracil via Na+ symport
   5,6-Dihydrouracil [periplasm] + Sodium [periplasm] → 5,6-Dihydrouracil [cytosol] + Sodium [cytosol]
   Genes: RSP_3174

89. ABC Cobinamide transporter
   ATP [cytosol] + H2O [cytosol] + Cobinamide [periplasm] → ADP [cytosol] + H [cytosol] + Orthophosphate [cytosol] + Cobinamide [cytosol]
   Genes: ?

90. D-Glycerate via proton symport
   D-Glycerate [periplasm] + H [periplasm] → D-Glycerate [cytosol] + H [cytosol]
   Genes: ?

91. Ethanol via proton symport
   Ethanol [periplasm] + H [periplasm] → Ethanol [cytosol] + H [cytosol]
   Genes: ?

92. Hydrogen via diffusion
   Hydrogen [periplasm] ⇌ Hydrogen [cytosol]
   Genes: unknown gene

93. ABC D-phenylalanine transporter
   ATP [cytosol] + H2O [cytosol] + D-Phenylalanine [periplasm] → ADP [cytosol] + H [cytosol] + Orthophosphate [cytosol] + D-Phenylalanine [cytosol]
   Genes: ?

94. Nitrite via proton symport
   Nitrite [periplasm] + H [periplasm] ⇌ Nitrite [cytosol] + H [cytosol]
   Genes: ?

95. ABC Nitrate transporter
   ATP [cytosol] + H2O [cytosol] + Nitrate [periplasm] ⇌ ADP [cytosol] + H [cytosol] + Orthophosphate [cytosol] + Nitrate [cytosol]
   Genes: (RSP_3154 and RSP_3151 and RSP_3152 and RSP_3153) or (RSP_3154 and RSP_0180 and RSP_0181 and RSP_0179)

96. Nitrogen via diffusion
   Nitrogen [periplasm] ⇌ Nitrogen [cytosol]
   Genes: unknown gene

97. Propanoate  via proton symport
   Propanoate [periplasm] + H [periplasm] → Propanoate [cytosol] + H [cytosol]
   Genes: ?

98. ABC D-Arabitol transporter
   ATP [cytosol] + H2O [cytosol] + D-Arabitol [periplasm] → ADP [cytosol] + H [cytosol] + Orthophosphate [cytosol] + D-Arabitol [cytosol]
   Genes: ?

99. ABC L-Cysteate transporter
   ATP [cytosol] + H2O [cytosol] + L-Cysteate [periplasm] → ADP [cytosol] + H [cytosol] + Orthophosphate [cytosol] + L-Cysteate [cytosol]
   Genes: ?

100. ABC D-Aspartate transporter
   ATP [cytosol] + H2O [cytosol] + D-Aspartate [periplasm] → ADP [cytosol] + H [cytosol] + Orthophosphate [cytosol] + D-Aspartate [cytosol]
   Genes: ?

101. 2',3'-Cyclic AMP  via proton symport
   2',3'-CyclicAMP [periplasm] + H [periplasm] ⇌ 2',3'-CyclicAMP [cytosol] + H [cytosol]
   Genes: ?

102. 2',3'-Cyclic UMP  via proton symport
   2',3'-CyclicUMP [periplasm] + H [periplasm] ⇌ 2',3'-CyclicUMP [cytosol] + H [cytosol]
   Genes: ?

103. 2',3'-Cyclic GMP  via proton symport
   2',3'-CyclicGMP [periplasm] + H [periplasm] ⇌ 2',3'-CyclicGMP [cytosol] + H [cytosol]
   Genes: ?

104. ABC Choline phosphate transporter
   ATP [cytosol] + H2O [cytosol] + Cholinephosphate [periplasm] → ADP [cytosol] + H [cytosol] + Orthophosphate [cytosol] + Cholinephosphate [cytosol]
   Genes: ?

105. ABC Ribitol transporter
   ATP [cytosol] + H2O [cytosol] + Ribitol [periplasm] → ADP [cytosol] + H [cytosol] + Orthophosphate [cytosol] + Ribitol [cytosol]
   Genes: RSP_0200 and RSP_0201 and RSP_6101

106. Glycolate via Na+ symport
   Glycolate [periplasm] + Sodium [periplasm] → Glycolate [cytosol] + Sodium [cytosol]
   Genes: ?

107. 2-Oxoglutarate  via proton symport
   2-Oxoglutarate [periplasm] + H [periplasm] → 2-Oxoglutarate [cytosol] + H [cytosol]
   Genes: ?

108. 4-Hydroxy-2-oxoglutarate  via proton symport
   4-Hydroxy-2-oxoglutarate [periplasm] + H [periplasm] → 4-Hydroxy-2-oxoglutarate [cytosol] + H [cytosol]
   Genes: ?

109. D-Altronate  via proton symport
   D-Altronate [periplasm] + H [periplasm] ⇌ D-Altronate [cytosol] + H [cytosol]
   Genes: ?

110. ABC Cys-Gly transporter
   ATP [cytosol] + H2O [cytosol] + Cys-Gly [periplasm] → ADP [cytosol] + H [cytosol] + Orthophosphate [cytosol] + Cys-Gly [cytosol]
   Genes: (RSP_0804 and RSP_0805 and RSP_0806 and RSP_0807) or (RSP_0803 and RSP_0805 and RSP_0806 and RSP_0807) or (RSP_1451 and RSP_1452 and RSP_1453 and RSP_1454) or (RSP_3524 and RSP_3523 and RSP_3522 and RSP_3520) or (RSP_3525 and RSP_3523 and RSP_3522 and RSP_3520) or (RSP_3248 and RSP_3249 and RSP_3250 and RSP_3251) or (RSP_3255 and RSP_3257 and RSP_3258 and RSP_3252) or (RSP_0704 and RSP_0703 and RSP_0702 and RSP_0701) or (RSP_3231 and RSP_3232 and RSP_3235 and RSP_3236) or (RSP_3231 and RSP_3232 and RSP_3235 and RSP_3235) or (RSP_2702 and RSP_2700 and RSP_2701 and RSP_2703)

111. Hippurate  via proton symport
   Hippurate [periplasm] + H [periplasm] ⇌ Hippurate [cytosol] + H [cytosol]
   Genes: ?

112. Chitobiose  via proton symport
   Chitobiose [periplasm] + H [periplasm] ⇌ Chitobiose [cytosol] + H [cytosol]
   Genes: ?

113. D-1-Aminopropan-2-ol O-phosphate  via proton symport
   D-1-Aminopropan-2-olO-phosphate [periplasm] + H [periplasm] ⇌ D-1-Aminopropan-2-olO-phosphate [cytosol] + H [cytosol]
   Genes: ?

114. (R)-2-Methylmalate  via proton symport
   (R)-2-Methylmalate [periplasm] + H [periplasm] → (R)-2-Methylmalate [cytosol] + H [cytosol]
   Genes: ?

115. 3-Phospho-D-glycerate  via proton symport
   3-Phospho-D-glycerate [periplasm] + H [periplasm] → 3-Phospho-D-glycerate [cytosol] + H [cytosol]
   Genes: ?

116. Hydrogen sulfide via diffusion
   Hydrogensulfide [periplasm] ⇌ Hydrogensulfide [cytosol]
   Genes: unknown gene

117. ABC Biotin transporter
   ATP [cytosol] + H2O [cytosol] + Biotin [periplasm] → ADP [cytosol] + H [cytosol] + Orthophosphate [cytosol] + Biotin [cytosol]
   Genes: ?

118. ABC Nicotinate transporter
   ATP [cytosol] + H2O [cytosol] + Nicotinate [periplasm] → ADP [cytosol] + H [cytosol] + Orthophosphate [cytosol] + Nicotinate [cytosol]
   Genes: ?

119. Methanol  via proton symport
   Methanol [periplasm] + H [periplasm] → Methanol [cytosol] + H [cytosol]
   Genes: ?